YPK2 (SGD:S000004710)
Organism: Saccharomyces cerevisiae S288C
Type: Gene Ontology causal activity model

Annotated activities:
- YPK2 acts in regulation of fungal-type cell wall organization [genetic interaction: PMID 12221112]
- YPK2 acts in eisosome assembly [genetic interaction: PMID 18296441]
Other statements:
- YPK2 (located in cytoplasm) [high throughput direct assay: PMID 11914276]
- YPK2 (located in nucleus) [direct assay: PMID 12221112]